Type: small molecule
Organism: Homo sapiens

Curated causal relations that act on it:
- UCK1 (Uridine-cytidine kinase 1) up-regulates the quantity of [this small molecule] by chemical modification.
  Evidence (PMID 11306702): Phosphorylation of uridine and cytidine nucleoside analogs by two human uridine-cytidine kinases. We have cloned the cDNA of two human UCKs. The approximately 30-kDa proteins, named UCK1 and UCK2, were expressed in Escherichia coli and shown to catalyze the phosphorylation of Urd and Cyd. The enzymes did not phosphorylate deoxyribonucleosides or purine ribonucleosides.
  Evidence (PMID 27239701; Homo sapiens): Uridine-cytidine kinase (UCK) is a pyrimidine ribonucleoside kinase that catalyses the first step of the pyrimidine salvage pathway, the phosphorylation of uridine and cytidine to UMP and CMP, respectively.
- UCK2 (Uridine-cytidine kinase 2) up-regulates the quantity of [this small molecule] by chemical modification.
  Evidence (PMID 11306702): Phosphorylation of uridine and cytidine nucleoside analogs by two human uridine-cytidine kinases. We have cloned the cDNA of two human UCKs. The approximately 30-kDa proteins, named UCK1 and UCK2, were expressed in Escherichia coli and shown to catalyze the phosphorylation of Urd and Cyd. The enzymes did not phosphorylate deoxyribonucleosides or purine ribonucleosides.
  Evidence (PMID 27239701; Homo sapiens): Uridine-cytidine kinase (UCK) is a pyrimidine ribonucleoside kinase that catalyses the first step of the pyrimidine salvage pathway, the phosphorylation of uridine and cytidine to UMP and CMP, respectively.
- UCKL1 (Uridine-cytidine kinase-like 1) up-regulates the quantity of [this small molecule] by chemical modification.
  Evidence (PMID 35583288; Homo sapiens): Uridine-cytidine kinase like-1 (UCKL-1) is a largely uncharacterized protein with high sequence similarity to other uridine-cytidine kinases (UCKs). UCKs play an important role in the pyrimidine salvage pathway, catalyzing the phosphorylation of uridine and cytidine to UMP and CMP, respectively.
- uridine (small molecule) up-regulates the quantity of [this small molecule] as its precursor.
  Evidence (PMID 11306702): Phosphorylation of uridine and cytidine nucleoside analogs by two human uridine-cytidine kinases. We have cloned the cDNA of two human UCKs. The approximately 30-kDa proteins, named UCK1 and UCK2, were expressed in Escherichia coli and shown to catalyze the phosphorylation of Urd and Cyd. The enzymes did not phosphorylate deoxyribonucleosides or purine ribonucleosides.
  Evidence (PMID 27239701; Homo sapiens): Uridine-cytidine kinase (UCK) is a pyrimidine ribonucleoside kinase that catalyses the first step of the pyrimidine salvage pathway, the phosphorylation of uridine and cytidine to UMP and CMP, respectively.
  Evidence (PMID 35583288; Homo sapiens): Uridine-cytidine kinase like-1 (UCKL-1) is a largely uncharacterized protein with high sequence similarity to other uridine-cytidine kinases (UCKs). UCKs play an important role in the pyrimidine salvage pathway, catalyzing the phosphorylation of uridine and cytidine to UMP and CMP, respectively.

Regulated entity: uridine 5'-monophosphate(2-)
Identifier: CHEBI:57865